Reaction: NADP+ + 17-O-Acetylnorajmaline <-> H+ + NADPH + 1,2-Dihydrovomilenine (SABIO-RK)
Pathways: Biosynthesis of secondary metabolites; Indole alkaloid biosynthesis
KEGG Reaction: R05879